Ecd (MGI:MGI:1917851)
Organism: Mus musculus
Type: Gene Ontology causal activity model

Annotated activities:
- Ecd acts causally upstream of or within regulation of G1/S transition of mitotic cell cycle [mutant phenotype: PMID 19640839]
- Ecd acts causally upstream of or within cell population proliferation (acts on population of fibroblast) [mutant phenotype: PMID 19640839]
- Ecd has protein binding; input Rb1 [physical interaction: PMID 19640839]